hsa-miR-22-3p
Organism: Homo sapiens
Identifier: MIMAT0000077

Regulation collected from pathway and interaction resources:
- ESR1 (Estrogen receptor) represses transcription of hsa-miR-22-3p [TransmiR; PMID 20180843, 25825815]
- MYC (Myc proto-oncogene protein) activates (majority of sources) or inhibits hsa-miR-22-3p [TransmiR; PMID 18066065, 23303785]
- SP1 (Transcription factor Sp1) activates (majority of sources) or inhibits hsa-miR-22-3p [ExTRI, TransmiR; PMID 24906624, 27840225]
- TP53 (Cellular tumor antigen p53) induces transcription of hsa-miR-22-3p [ExTRI, TransmiR; PMID 24449575, 27216701]
- AKT1 (RAC-alpha serine/threonine-protein kinase) induces transcription of hsa-miR-22-3p [TransmiR; PMID 20523723]
- AKT2 (RAC-beta serine/threonine-protein kinase) induces transcription of hsa-miR-22-3p [TransmiR; PMID 20523723]
- AKT3 (RAC-gamma serine/threonine-protein kinase) induces transcription of hsa-miR-22-3p [TransmiR; PMID 20523723]
- FOSB (Protein FosB) induces transcription of hsa-miR-22-3p [TransmiR; PMID 27889568]
- MTA1 (Metastasis-associated protein MTA1) induces transcription of hsa-miR-22-3p [TransmiR; PMID 28231399]
- MYOD1 (Myoblast determination protein 1) induces transcription of hsa-miR-22-3p [TransmiR; PMID 27569217]
- PTEN (Phosphatidylinositol 3,4,5-trisphosphate 3-phosphatase and dual-specificity protein phosphatase PTEN) induces transcription of hsa-miR-22-3p [TransmiR; PMID 20388916]
- RELA (Transcription factor p65) induces transcription of hsa-miR-22-3p [TransmiR; PMID 26437241]
- SOX2 (Transcription factor SOX-2) induces transcription of hsa-miR-22-3p [TransmiR; PMID 25156079]
- SPI1 (Transcription factor PU.1) induces transcription of hsa-miR-22-3p [TransmiR; PMID 27617961]
- STAT3 (Signal transducer and activator of transcription 3) represses transcription of hsa-miR-22-3p [TransmiR; PMID 26244872]
- STAT5A (Signal transducer and activator of transcription 5A) represses transcription of hsa-miR-22-3p [TransmiR; PMID 26244872]